NME1 (Homo sapiens): relations recorded in KEGG
These relations were computed from reaction records, so a cited paper may support only one of the underlying steps.

NME1 catalyses a step that follows the step catalysed by AACS [PMID 7061426, 7150652, 8717435, 16906315]; AARS2; AK3 [PMID 9924799]; CARNS1; CARS2; DARS1; FARSA; GARS1; HARS2; IARS1; IARS2; KARS1; KYAT3; LARS2; MARS1; NARS1; NPL; NUDT12; PARS2; RARS1; RARS2; SARS1; SARS2; TARS2; VARS1.
NME1 catalyses a step that follows the step catalysed by WARS2; YARS2.
NME1 catalyses a step that precedes the step catalysed by CARNS1; NANS [PMID 8967971, 10585400, 10749855].